Complex: ER membrane protein complex (EMC9)
Species: Homo sapiens
Database: CORUM
Functions: protein insertion into ER membrane
Cell line: in vitro
Purification: electron microscopy
Reference: PMID 32439656

Subunits (9):
- MMGT1 (membrane magnesium transporter 1): ER membrane protein complex subunit 5
- EMC10 (ER membrane protein complex subunit 10): ER membrane protein complex subunit 10
- EMC9 (ER membrane protein complex subunit 9): ER membrane protein complex subunit 9
- EMC4 (ER membrane protein complex subunit 4): ER membrane protein complex subunit 4
- EMC7 (ER membrane protein complex subunit 7): Endoplasmic reticulum membrane protein complex subunit 7
- EMC3 (ER membrane protein complex subunit 3): ER membrane protein complex subunit 3
- EMC2 (ER membrane protein complex subunit 2): ER membrane protein complex subunit 2
- EMC6 (ER membrane protein complex subunit 6): ER membrane protein complex subunit 6
- EMC1 (ER membrane protein complex subunit 1): ER membrane protein complex subunit 1
